# Methazole
KEGG compound C19123

Properties
Formula: C9H6Cl2N2O3
Exact mass: 259.9755
Mol weight: 261.06

Classification
Pesticides > Obsolete pesticides > Herbicides > Others

Cross-references
CAS: 20354-26-1
PubChem: 124489795
